A biochemical reaction

[Equation]
Pterin + Oxygen <=> Isoxanthopterin

[Compounds]
  Oxygen (C00007, O2)
  Pterin (C00715, C6H5N5O)
  Isoxanthopterin (C03975, C6H5N5O2)

[Substrate-product pairs]
  Pterin / Isoxanthopterin (RC00787)

This reaction is 2-amino-4-hydroxypteridine:oxygen oxidoreductase (7-hydroxylating).
KEGG reaction R02816

[Enzymes]
  pteridine oxidase (EC 1.17.3.1)

[Comment]
  incomplete reaction
  Ref:1. Plant Sci Lett 1980; 18: 169-175

[Cross-references]
  RHEA: 12780
